Receptor: Pla2r1
Organism: Mus musculus
Protein name: Secretory phospholipase A2 receptor

Ligands in cell-cell communication lists:
- Pla2g10 (Group 10 secretory phospholipase A2): listed by Baccin 2020, Cain 2020, CellTalkDB, ConnectomeDB2025, LIANA mouse consensus, OmniPath ligrecextra, Skelly 2018; secreted ligand; curators' verdict: not expressed; PMID 11019817, 10922494
- Pla2g1b (Phospholipase A2): listed by CellTalkDB, ConnectomeDB2025; inferred from the human pair; PMID 10922494
- Pla2g5 (Phospholipase A2 group V): listed by CellTalkDB; PMID 24667060